Pathway figure: Overview of MAPKs regulated by ABA in different plant species
Paper: Mitogen-Activated Protein Kinase Cascades in Plant Hormone Signaling. Przemysław Jagodzik, et al. Front Plant Sci. 2018;9:1387. PMC6187979, F6

Caption: Overview of MAPKs regulated by ABA in different plant species. A single ABA-activated MAPK cascade MAPKKK17/18-MKK3-MPK1/2/7/14 has been identified in Arabidopsis. This pathway is involved in drought resistance, senescence, stomatal development and signaling. In addition, MKK3 in both maize and cotton has been shown to function in response to ABA. In maize, MKK3 acts downstream of MEKK1 and transcripts for both kinases are upregulated on ABA treatment. In cotton, ABA and drought induce activation of a MAPK cascade composed of MKK3, MPK7 and PIP1. These two pathways, MEKK1–MKK3 in maize and MKK3–MPK7–PIP1 in cotton, are associated with drought resistance and stomatal signaling. Another module in cotton, MAPKKK49-MKK4/MKK5, is involved in the ABA-mediated response to abiotic stress. MPK17 is another well-characterized MAPK in cotton, which regulates the response to salt and osmotic stresses. ABA-inducible genes encoding cotton MAPK cascade components presented in the scheme are MKK3, MAP3K49 and MPK17, respectively. Some MAPK cascades have a similar function in different plant species. In Arabidopsis and apple, the MKK1-MPK6 module affects seed germination and early seedling growth. ABA treatment induces transcription of the genes encoding MKK1 and MPK6 in both plant species. In Arabidopsis, MKK1 mediates activation of MPK6, thereby regulating CATALASE1 expression in ROS homeostasis. Additionally, glucose treatment significantly increases MKK1 and MPK6 activities. In apple, ABA-responsive transcription factor ABI5 may act as a downstream target of this MAPK cascade. MPK5 and MPK3 in maize and MPK1 and MPK5 in rice are required for ABA-induced antioxidant defense and play a similar role to Arabidopsis MPK6. In maize, ABA treatment significantly increases MPK5 and MPK3 activities. In rice, ABA treatment induces MPK1 and MPK5 expression.
